RAD51AP2 (Homo sapiens): relations recorded in Comparative Toxicogenomics Database

RAD51AP2 is affected by Lactic Acid [PMID 30851411]; benzo[a]pyrene [PMID 27901495]; valproic acid [PMID 29154799].